# T-box(Ala) - Lactobacillaceae

Organism: Lactobacillaceae
Source: RegPrecise 3
Regulator type: RNA regulatory element
Genomes: Leuconostoc mesenteroides subsp. mesenteroides ATCC 8293 (1 genes); Oenococcus oeni PSU-1 (1 genes); Lactobacillus plantarum WCFS1 (1 genes); Lactobacillus johnsonii NCC 533 (1 genes); Lactobacillus acidophilus NCFM (1 genes); Pediococcus pentosaceus ATCC 25745 (1 genes); Lactobacillus sakei subsp. sakei 23K (1 genes); Lactobacillus delbrueckii subsp. bulgaricus ATCC BAA-365 (1 genes); Lactobacillus casei ATCC 334 (1 genes); Lactobacillus fermentum IFO 3956 (1 genes); Lactobacillus salivarius subsp. salivarius UCC118 (1 genes); Lactobacillus brevis ATCC 367 (1 genes); Lactobacillus helveticus DPC 4571 (1 genes); Lactobacillus reuteri JCM 1112 (1 genes); Lactobacillus rhamnosus GG (2 genes)

Regulated gene orthologs, most conserved first:
- alaS (Alanyl-tRNA synthetase (EC 6.1.1.7)): 15 of 15 genomes (LEUM_0556, OEOE_1167, lp_2277, LJ0474, LBA0417, PEPE_1263, LSA0387, LBUL_1486, LSEI_0784, LAF_0521, LSL_1111, LVIS_1223, lhv_0438, LAR_0519, LGG_00767)

Biological process: Amino acid metabolism
Effector: Ala-tRNA
Regulator family: RF00230
